Reactions and enzymes of one metabolic pathway
1. methyl 2-hydroxybenzoate + H2O = methanol + 2-hydroxybenzoate
   enzyme: no enzyme assigned; carboxylesterase (EC 3.1.1.1) [Homo sapiens CES1, CES2, CES3, CES5A, OVCA2; Mus musculus Ces1c, Ces1d, Ces1e, Ces1f, Ces1, Ces3a, Ces3b, Ces5a, Ovca2; Escherichia coli K-12 frsA; Arabidopsis thaliana CXE11, CXE12, CXE13, CXE16, CXE17, CXE18, CXE1, CXE20, CXE2, CXE3, CXE4, CXE5; Bacillus subtilis subsp. subtilis str. 168 est, nap, ybfK]; tannase (EC 3.1.1.20)
   note: natural substrates
   ids: MetaCyc RXNQT-4366; SABIO-RK 16069; BRENDA BS363916
2. UDP-alpha-D-glucose + methylsalicylate = methylsalicylate-2-O-beta-D-glucoside + UDP + H+
   enzyme:  (EC 2.4.1)
   note: natural substrates
   ids: MetaCyc RXN-20310
3. UDP-alpha-D-glucose + methylsalicylate O-beta-D-xylopyranosyl-(1->6)-O-beta-D-glucopyranoside = methylsalicylate 2-O-beta-D-glucopyranosyl-(1 -> 2)-[O-beta-D-xylopyranosyl-(1 -> 6)]-O-beta-D-glucopyranoside + UDP + H+
   enzyme:  (EC 2.4.1)
   note: natural substrates
   ids: MetaCyc RXN18C3-58
4. UDP-alpha-D-xylose + methylsalicylate-2-O-beta-D-glucoside = methylsalicylate O-beta-D-xylopyranosyl-(1->6)-O-beta-D-glucopyranoside + UDP + H+
   enzyme:  (EC 2.4.1)
   note: natural substrates
   ids: MetaCyc RXN18C3-56
Gene names in square brackets are Swiss-Prot proteins with that EC number.

Pathway: superpathway of methylsalicylate metabolism (MetaCyc pathway; reactions matched in BKMS-react)